Rifamycin-Undecaketide-Acps (cpd28118) in ModelSEED biochemistry

formula C49H73N4O18PR2S, charge 0; SMILES *[NH2+][C@@H](COP(=O)([O-])OCC(C)(C)[C@@H](O)C(=O)NCCC(=O)NCCSC(=O)/C(C)=C/C=C/[C@H](C)[C@H](O)[C@@H](C)[C@@H](O)[C@@H](C)[C@H](O)[C@H](C)[C@@H](O)C(C)/C=C(\C)C(=O)[C-]1C(=O)C(C)C(O)C2=C1C(=O)C=C(N)C2=O)C(*)=O

Synonyms: a 3-amino-5,7-dihydroxy-6-methyl-8-[(2E,13E,15E)-5,7,9,11-tetrahydroxy-2,4,6,8,10,12,16-heptamethyl-17-oxooctadeca-2,13,15-trienoyl]-1,4,5,6-tetrahydronaphthalene-1,4-dione-[PKS-acp]; a 3-amino-5,7-dihydroxy-6-methyl-8-[(2E,13E,15E)-5,7,9,11-tetrahydroxy-2,4,6,8,10,12,16-heptamethyl-17-oxooctadeca-2,13,15-trienoyl]-1,4,5,6-tetrahydronaphthalene-1,4-dione-[rifamycin-PKS]; a rifamycin undecaketide-[PKS-acp] intermediate; an undecaketide-[rifamycin-PKS]

MetaCyc Rifamycin-Undecaketide-Acps

Formed in:
- 4 NADPH + 14 H+ + Malonyl-CoA + 5 D-methylmalonyl-CoA + Rifamycin-Cyc-Pentaketide-Acps <=> 2 H2O + 4 NADP + 6 CoA + 6 CO2 + Rifamycin-Undecaketide-Acps (rxn25696)
- 6 NADPH + 12 H+ + Malonyl-CoA + 5 D-methylmalonyl-CoA + Rifamycin-Cyc-Pentaketide-Acps <=> 2 H2O + 6 NADP + 6 CoA + 6 CO2 + Rifamycin-Undecaketide-Acps (rxn46773)
- 6 NADPH + 13 H+ + Malonyl-CoA + 6 D-methylmalonyl-CoA + 7-(5-amino-3,6-dioxocyclohexa-1,4-dien-1-yl)-7-hydroxy-2,6-dimethyl-3,5-dioxoheptanoyl-[rifamycin PKS] <=> 3 H2O + 6 NADP + 7 CoA + 7 CO2 + Rifamycin-Undecaketide-Acps (rxn57550)
Consumed in:
- Rifamycin-Undecaketide-Acps <=> Proansamycin X + Polyketide-ACP-Proteins (rxn25698)